One subsystem of iYL1228, a genome-scale metabolic model of Klebsiella pneumoniae subsp. pneumoniae MGH 78578: 32 reactions and 21 genes.

1. 1,3-propanediol transporter via diffusion (extracellular to periplasm)
   1,3-Propanediol [extracellular space] <=> 1,3-Propanediol [periplasm]
   MetaNetX MNXR94692

2. 1,4-alpha-D-glucan transport via diffusion (extracellular to periplasm) irreversible, EC 2.4.1.161
   1,4-alpha-D-glucan [extracellular space] => 1,4-alpha-D-glucan [periplasm]
   Genes: lamB [KPN_04425]
   MetaNetX MNXR94694

3. Adenosine transport via diffusion (extracellular to periplasm)
   Adenosine [extracellular space] <=> Adenosine [periplasm]
   Genes: tsx [KPN_00363]
   MetaNetX MNXR95460

4. Adenosylcobalimin transport via ton system (extermal)
   Adenosylcobalamin [extracellular space] + H+ [periplasm] => Adenosylcobalamin [periplasm] + H+ [cytosol]
   Genes: btuB [KPN_04255] and exbB [KPN_03426] and tonB [KPN_02186] and exbD [KPN_03425]
   MetaNetX MNXR95472

5. Cobinamide transport via ton system (extermal)
   Cobinamide [extracellular space] + H+ [periplasm] => Cobinamide [periplasm] + H+ [cytosol]
   Genes: btuB [KPN_04255] and exbB [KPN_03426] and tonB [KPN_02186] and exbD [KPN_03425]
   MetaNetX MNXR96468

6. Cob(1)alamin transport via ton system (extermal)
   Cob(I)alamin [extracellular space] + H+ [periplasm] => Cob(I)alamin [periplasm] + H+ [cytosol]
   Genes: btuB [KPN_04255] and exbB [KPN_03426] and tonB [KPN_02186] and exbD [KPN_03425]
   MetaNetX MNXR96472

7. Copper transport out via proton antiport
   Cu+ [cytosol] + H+ [extracellular space] => Cu+ [extracellular space] + H+ [cytosol]
   Genes: KPN_04738 and KPN_04736 and KPN_04737 and KPN_04739
   MetaNetX MNXR96953

8. Deoxycytidine transport via diffusion (extracellular to periplasm)
   Deoxycytidine [extracellular space] <=> Deoxycytidine [periplasm]
   Genes: tsx [KPN_00363]
   MetaNetX MNXR97208

9. Fatty acid (dodecanoate) transport via facilitated irreversible diffusion (extracellular to periplasm)
   Dodecanoate (n-C12:0) [extracellular space] => Dodecanoate (n-C12:0) [periplasm]
   Genes: fadL [KPN_02726]
   MetaNetX MNXR97211

10. Deoxyadenosine transport via diffusion (extracellular to periplasm)
   Deoxyadenosine [extracellular space] <=> Deoxyadenosine [periplasm]
   Genes: tsx [KPN_00363]
   MetaNetX MNXR97081

11. Deoxyuridine transport via diffusion (extracellular to periplasm)
   Deoxyuridine [extracellular space] <=> Deoxyuridine [periplasm]
   Genes: tsx [KPN_00363]
   MetaNetX MNXR97819

12. Ferric 2,3-dihydroxybenzoylserine transport via ton system (extracellular)
   Ferric 2,3-dihydroxybenzoylserine [extracellular space] + H+ [periplasm] => Ferric 2,3-dihydroxybenzoylserine [periplasm] + H+ [cytosol]
   Genes: (exbB [KPN_03426] and cirA [KPN_02593] and tonB [KPN_02186] and exbD [KPN_03425]) or (exbB [KPN_03426] and tonB [KPN_02186] and ybiL [KPN_01250] and exbD [KPN_03425])
   MetaNetX MNXR99512

13. Fe(III)hydroxamine transport via ton system (extracellular)
   Fe(III)hydroxamate [extracellular space] + H+ [periplasm] => Fe(III)hydroxamate [periplasm] + H+ [cytosol]
   Genes: exbB [KPN_03426] and tonB [KPN_02186] and exbD [KPN_03425] and fhuA [KPN_00165]
   MetaNetX MNXR99521

14. Ferrichrome transport via ton system (extracellular)
   Ferrichrome [extracellular space] + H+ [periplasm] => Ferrichrome [periplasm] + H+ [cytosol]
   Genes: exbB [KPN_03426] and tonB [KPN_02186] and exbD [KPN_03425] and fhuA [KPN_00165]
   MetaNetX MNXR99537

15. Glucose transport via diffusion (extracellular to periplasm)
   D-Glucose [extracellular space] => D-Glucose [periplasm]
   Genes: lamB [KPN_04425]
   MetaNetX MNXR100188

16. Fe-enterobactin transport via ton system (extracellular)
   Fe-enterobactin [extracellular space] + H+ [periplasm] => Fe-enterobactin [periplasm] + H+ [cytosol]
   Genes: exbB [KPN_03426] and fepA [KPN_00602] and tonB [KPN_02186] and exbD [KPN_03425]
   MetaNetX MNXR99549

17. Ferroxamine transport via ton system (extracellular)
   Generic ferrioxamine-Fe-III [extracellular space] + H+ [periplasm] => Generic ferrioxamine-Fe-III [periplasm] + H+ [cytosol]
   Genes: exbB [KPN_03426] and tonB [KPN_02186] and exbD [KPN_03425] and fhuA [KPN_00165]
   MetaNetX MNXR143102

18. Guanine transport via diffusion (extracellular to periplasm)
   Guanine [extracellular space] <=> Guanine [periplasm]
   Genes: tsx [KPN_00363]
   MetaNetX MNXR100465

19. H2O transport via diffusion (extracellular to periplasm)
   H2O [extracellular space] <=> H2O [periplasm]
   Genes: phoE [KPN_00282] or ompA [KPN_00986] or ompC [KPN_02636] or KPN_02430 or ompF [KPN_00956] or ompN [KPN_01445]
   Rhea 29668, 29669; MetaNetX MNXR98641

20. Hexadecanoate transport via facilitated irreversible diffusion (extracellular to periplasm)
   Hexadecanoate (n-C16:0) [extracellular space] => Hexadecanoate (n-C16:0) [periplasm]
   Genes: fadL [KPN_02726]
   Rhea 45257, 45256; MetaNetX MNXR99101

21. Hexadecenoate transport via facilitated irreversible diffusion (extracellular to periplasm)
   Hexadecenoate (n-C16:1) [extracellular space] => Hexadecenoate (n-C16:1) [periplasm]
   Genes: fadL [KPN_02726]
   MetaNetX MNXR99102

22. Inosine transport via diffusion (extracellular to periplasm)
   Inosine [extracellular space] <=> Inosine [periplasm]
   Genes: tsx [KPN_00363]
   MetaNetX MNXR100849

23. Maltotriose transport via diffusion (extracellular to periplasm) irreversible
   Maltotriose C18H32O16 [extracellular space] => Maltotriose C18H32O16 [periplasm]
   Genes: lamB [KPN_04425]
   MetaNetX MNXR101359

24. MaltotetraoseMaltotriose transport via diffusion (extracellular to periplasm) irreversible
   Maltotetraose [extracellular space] => Maltotetraose [periplasm]
   Genes: lamB [KPN_04425]
   MetaNetX MNXR101361

25. MaltoseMaltotriose transport via diffusion (extracellular to periplasm) irreversible
   Maltose C12H22O11 [extracellular space] => Maltose C12H22O11 [periplasm]
   Genes: lamB [KPN_04425]
   Rhea 33173, 33172; MetaNetX MNXR101364

26. Maltohexaose transport via diffusion (extracellular to periplasm) irreversible
   Maltohexaose [extracellular space] => Maltohexaose [periplasm]
   Genes: lamB [KPN_04425]
   MetaNetX MNXR101354

27. MaltopentaoseMaltotriose transport via diffusion (extracellular to periplasm) irreversible
   Maltopentaose [extracellular space] => Maltopentaose [periplasm]
   Genes: lamB [KPN_04425]
   MetaNetX MNXR101356

28. Octadecanoate transport via facilitated irreversible diffusion (extracellular to periplasm)
   Octadecanoate (n-C18:0) [extracellular space] => Octadecanoate (n-C18:0) [periplasm]
   Genes: fadL [KPN_02726]
   Rhea 39807, 39808; MetaNetX MNXR99109

29. Octadecenoate (n-C18:1) transport via facilitated irreversible diffusion (extracellular to periplasm)
   Octadecenoate (n-C18:1) [extracellular space] => Octadecenoate (n-C18:1) [periplasm]
   Genes: fadL [KPN_02726]
   Rhea 33658, 33655; MetaNetX MNXR99110

30. Tetradecanoate transport via facilitated irreversible diffusion (extracellular to periplasm)
   Tetradecanoate (n-C14:0) [extracellular space] => Tetradecanoate (n-C14:0) [periplasm]
   Genes: fadL [KPN_02726]
   MetaNetX MNXR99092

31. Tetradecenoate transport via facilitated irreversible diffusion (extracellular to periplasm)
   Tetradecenoate (n-C14:1) [extracellular space] => Tetradecenoate (n-C14:1) [periplasm]
   Genes: fadL [KPN_02726]
   MetaNetX MNXR99096

32. Uridine transport via diffusion (extracellular to periplasm)
   Uridine [extracellular space] <=> Uridine [periplasm]
   Genes: tsx [KPN_00363]
   MetaNetX MNXR105165

Genes: lamB, tsx, btuB, exbB, tonB, exbD, KPN_04738, KPN_04736, KPN_04737, KPN_04739, fadL, cirA, ybiL, fhuA, fepA, phoE, ompA, ompC, KPN_02430, ompF, ompN

Subsystem: Transport, Outer Membrane